EC 1.17.3.2: xanthine oxidase (BRENDA) (part 7 of 8)
Reaction: xanthine + H2O + O2 = Urate + H2O2

Jankowska, D.A.; Trautwein-Schult, A.; Cordes, A.; Hoferichter, P.; Klein, C.; Bode, R.; Baronian, K.; Kunze, G. Arxula adeninivorans xanthine oxidoreductase and its application in the production of food with low purine content (2013), J. Appl. Microbiol., 115, 796-807.
Organisms: Blastobotrys adeninivorans
Protein: AXOR (R4ZGN4)
Substrates and products: hypoxanthine + NAD+ + H2O -> xanthine + NADH + H+; pterine + NAD+ -> ? + H2O + NADH; purine + NAD+ -> ? + H2O + NADH; xanthine + H2O + O2 -> urate + H2O2; xanthine + NAD+ + H2O -> urate + NADH
Metals and ions: Cd2+ (inhibitory effect); Cu2+ (strong inhibition); Fe2+ (inhibitory effect); Zn2+ (inhibitory effect)
KM: 0.0508 mM for hypoxanthine (pH 8.5, 43°C); 0.0728 mM for xanthine (pH 8.5, 43°C); 0.162 mM for NAD+ (pH 8.5, 43°C); 0.208 mM for purine (pH 8.5, 43°C)
Function: malfunction (deletion mutant exhibits less than 1% of the wild-type strain activity towards xanthine and hypoxanthine under inducible conditions and both strains show no activity after cultivation without inducer (adenine))
Molecular weight: 160000 Da (SDS-PAGE); 360000 Da (gel filtration)
pH optimum: 8.5 (glycine-NaOH buffer)
pH range: 7.5-9.5 (potassium phosphate, Tris-HCl, Tris-acetate and glycine-NaOH buffer)
Temperature optimum: 43 °C
Temperature range: 35-50 °C
Thermal stability: 30 °C (5% activity in 1 h at 30°C); 40 °C (12% activity in 1 h at 40°C); 50 °C (22% activity in 1 h at 50°C)
Names used: AXOR; xanthine oxidoreductase

Zhang, Y.; Xin, Y.; Yang, H.; Zhang, L.; Xia, X.; Tong, Y.; Chen, Y.; Ma, L.; Wang, W. Novel affinity purification of xanthine oxidase from Arthrobacter M3 (2012), J. Chromatogr. B, 906, 19-24.
Organisms: Arthrobacter sp.
Molecular weight: 35000 Da (reducing SDS-PAGE, enzyme shows two subunits); 100000 Da (reducing SDS-PAGE, enzyme shows two subunits)
Temperature optimum: 37 °C (assay at)
Purification: using ammonium sulfate precipitation, affinity chromatography, and DEAE ion-exchange chromatography for refining enzyme
Names used: xanthine oxidase; XOD

Xin, Y.; Yang, H.; Xia, X.; Zhang, L.; Zhang, Y.; Cheng, C.; Wang, W. Expression, purification and partial characterization of a xanthine oxidase (XOD) in Arthrobacter sp (2012), Process Biochem., 47, 1539-1544.
Organisms: Arthrobacter sp.
Substrates and products: hypoxanthine + H2O + O2 -> urate + H2O2; xanthine + H2O + O2 -> uric acid + H2O2
KM: 0.032 mM for xanthine (pH 7, 50°C); 0.133 mM for hypoxanthine (pH 7, 50°C)
Subunits: dimer (composed with two different peptides with the mass of 55.5 and 85.5 kDa)
pH optimum: 7
Temperature optimum: 50 °C
Thermal stability: 40 °C (activity recovery quickly decreases at temperatures higher than 40°C)
Purification: using a negative immune protocol with a higher activity recovery at 92.0%
Names used: xanthine oxidase; XOD

Kumar, D.; Kaur, G.; Negi, A.; Kumar, S.; Singh, S.; Kumar, R. Synthesis and xanthine oxidase inhibitory activity of 5,6-dihydropyrazolo/pyrazolo[1,5-c]quinazoline derivatives (2014), Bioorg. Chem., 57, 57-64 .
Organisms: Bos taurus
Protein: XDH (P80457)
Cofactors: molybdenum cofactor (dioxothiomolybdenum cofactor)
Metals and ions: Molybdenum (in dioxothiomolybdenum cofactor)
Inhibitors (-): 1-(3-(furan-2-yl)-4,5-dihydro-5-(pyridin-4-yl)pyrazol-1-yl)ethanone; 2,4-dichloro-6-(2-phenyl-5,6-dihydropyrazolo[1,5-c]quinazolin-5-yl)phenol; 2-(3-phenyl-1H-pyrazol-5-yl)aniline; 2-(4-chlorophenyl)-5-(3,4-dimethoxyphenyl)-5,6-dihydropyrazolo[1,5-c]quinazoline; 2-methoxy-4-(2-phenyl-5,6-dihydropyrazolo[1,5-c]quinazolin-5-yl)phenol; 2-phenylpyrazolo[1,5-c]quinazoline; 2-[3-(4-chlorophenyl)-1H-pyrazol-5-yl]aniline; 4-(2-phenyl-5,6-dihydropyrazolo[1,5-c]quinazolin-5-yl)benzonitrile; 4-(2-phenyl-5,6-dihydropyrazolo[1,5-c]quinazolin-5-yl)phenol; 4-[2-(4-chlorophenyl)-5,6-dihydropyrazolo[1,5-c]quinazolin-5-yl]-2-methoxyphenol; 4-[2-(4-chlorophenyl)-5,6-dihydropyrazolo[1,5-c]quinazolin-5-yl]phenol; 5-(1H-indol-3-yl)-2-phenyl-5,6-dihydropyrazolo[1,5-c]quinazoline; 5-(2-nitrophenyl)-2-phenyl-5,6-dihydropyrazolo[1,5-c]quinazoline; 5-(3,4-dimethoxyphenyl)-2-phenyl-5,6-dihydropyrazolo[1,5-c]quinazoline; 5-(3-nitrophenyl)-2-phenyl-5,6-dihydropyrazolo[1,5-c]quinazoline; allopurinol (59.2% inhibition at 0.05 mM); curcumin; febuxostat; FYX-051; rational design, synthesis, and xanthine oxidase inhibitory activity of 5,6-dihydropyrazolo/pyrazolo[1,5-c]quinazoline derivatives, molecular docking into the enzyme's active site, structure activity relationship, overview. Mode of binding and important interactions such as hydrogen bonding, Pi-Pi stacking with amino acid residues like Ser876, Thr1010, Phen914, Phe1009, and Phe649 with close proximity to dioxothiomolybdenum; N-(1-(3-bromophenyl)-3-(naphthalen-2-yl)-3-oxopropyl)acetamide; Y-700
IC50: 0.011 mM for 2,4-dichloro-6-(2-phenyl-5,6-dihydropyrazolo[1,5-c]quinazolin-5-yl)phenol (pH 7.5, 22°C); 0.021 mM for 5-(3-nitrophenyl)-2-phenyl-5,6-dihydropyrazolo[1,5-c]quinazoline (pH 7.5, 22°C); 0.0316 mM for allopurinol (pH 7.5, 22°C); 0.0417 mM for 2-(3-phenyl-1H-pyrazol-5-yl)aniline (pH 7.5, 22°C); 0.0437 mM for 5-(3,4-dimethoxyphenyl)-2-phenyl-5,6-dihydropyrazolo[1,5-c]quinazoline (pH 7.5, 22°C)
Source tissue: commercial preparation; milk
pH optimum: 7.5 (assay at)
Temperature optimum: 22 °C (assay at room temperature)

Zafar, H.; Hayat, M.; Saied, S.; Khan, M.; Salar, U.; Malik, R.; Choudhary, M.I.; Khan, K.M. Xanthine oxidase inhibitory activity of nicotino/isonicotinohydrazides a systematic approach from in vitro, in silico to in vivo studies (2017), Bioorg. Med. Chem., 25, 2351-2371 .
Organisms: Bos taurus
Protein: XDH (P80457)
Natural substrates and products: hypoxanthine + NAD+ + H2O -> xanthine + NADH + H+; xanthine + H2O + O2 -> urate + H2O2
Cofactors: NAD+
Inhibitors (-): xanthine oxidase inhibitory activity of nicotino/isonicotinohydrazides, in vitro, in silico, and in vivo studies, overview. No inhibition by N'-[(E)-(2-nitrophenyl)methylidene]pyridine-3-carbohydrazide, N'-[(E)-(4-nitrophenyl)methylidene]pyridine-3-carbohydrazide, N'-[(E)-(3-hydroxyphenyl)methylidene]pyridine-3-carbohydrazide, N'-[(E)-(2,3,4-trihydroxyphenyl)methylidene]pyridine-3-carbohydrazide, N'-[(E)-(2-ethoxyphenyl)methylidene]pyridine-3-carbohydrazide, N'-[(E)-(2-methoxyphenyl)methylidene]pyridine-3-carbohydrazide, N'-[(E)-(3,4-dimethoxyphenyl)methylidene]pyridine-3-carbohydrazide, N'-[(E)-(2,3,4-trimethoxyphenyl)methylidene]pyridine-3-carbohydrazide, N'-[(E)-(2-hydroxy-6-methoxyphenyl)methylidene]pyridine-3-carbohydrazide, N'-[(E)-(2-hydroxy-5-methoxyphenyl)methylidene]pyridine-3-carbohydrazide, N'-[(E)-(2,4-dichlorophenyl)methylidene]pyridine-3-carbohydrazide, N'-[(E)-(2-hydroxy-5-methylphenyl)methylidene]pyridine-3-carbohydrazide, N'-[(E)-[4-(methylsulfanyl)phenyl]methylidene]pyridine-3-carbohydrazide, N'-[(E)-[4-(dimethylamino)phenyl]methylidene]pyridine-3-carbohydrazide, N'-[(E)-phenylmethylidene]pyridine-4-carbohydrazide, N'-[(E)-(2-nitrophenyl)methylidene]pyridine-4-carbohydrazide, N'-[(E)-(4-nitrophenyl)methylidene]pyridine-4-carbohydrazide, N'-[(E)-(4-hydroxyphenyl)methylidene]pyridine-4-carbohydrazide, N'-[(E)-(3-hydroxyphenyl)methylidene]pyridine-4-carbohydrazide, N'-[(E)-(2,4-dihydroxyphenyl)methylidene]pyridine-4-carbohydrazide, N'-[(E)-(2-ethoxyphenyl)methylidene]pyridine-4-carbohydrazide, N'-[(E)-(3,4-diethoxyphenyl)methylidene]pyridine-4-carbohydrazide, N'-[(E)-(3,4-dimethoxyphenyl)methylidene]pyridine-4-carbohydrazide, N'-[(E)-(4-ethoxy-3-hydroxyphenyl)methylidene]pyridine-4-carbohydrazide, N'-[(E)-(3-hydroxy-4-methoxyphenyl)methylidene]pyridine-4-carbohydrazide, N'-[(E)-(2-hydroxy-5-methoxyphenyl)methylidene]pyridine-4-carbohydrazide, N'-[(E)-(2-chlorophenyl)methylidene]pyridine-4-carbohydrazide, N'-[(E)-(2-fluorophenyl)methylidene]pyridine-4-carbohydrazide, N'-[(E)-(2,4-dichlorophenyl)methylidene]pyridine-4-carbohydrazide, N'-[(E)-(2-chloro-5-nitrophenyl)methylidene]pyridine-4-carbohydrazide, N'-[(E)-(2-hydroxyphenyl)methylidene]pyridine-4-carbohydrazide, N'-[(E)-[4-(methylsulfanyl)phenyl]methylidene]pyridine-4-carbohydrazide, and N'-[(E)-[4-(dimethylamino)phenyl]methylidene]pyridine-4-carbohydrazide; N'-[(E)-(2,4,6-trihydroxyphenyl)methylidene]pyridine-4-carbohydrazide; N'-[(E)-(2-bromophenyl)methylidene]pyridine-3-carbohydrazide; N'-[(E)-(2-fluorophenyl)methylidene]pyridine-3-carbohydrazide; N'-[(E)-(2-hydroxy-3-methoxyphenyl)methylidene]pyridine-3-carbohydrazide; N'-[(E)-(2-hydroxy-3-methoxyphenyl)methylidene]pyridine-4-carbohydrazide; N'-[(E)-(2-methylphenyl)methylidene]pyridine-3-carbohydrazide; N'-[(E)-(3,4-dihydroxyphenyl)methylidene]pyridine-3-carbohydrazide; N'-[(E)-(3,4-dihydroxyphenyl)methylidene]pyridine-4-carbohydrazide; N'-[(E)-(3,5-dihydroxyphenyl)methylidene]pyridine-3-carbohydrazide; N'-[(E)-(3-chlorophenyl)methylidene]pyridine-3-carbohydrazide; N'-[(E)-(3-chlorophenyl)methylidene]pyridine-4-carbohydrazide; N'-[(E)-(3-ethoxy-2-hydroxyphenyl)methylidene]pyridine-3-carbohydrazide; N'-[(E)-(3-ethoxy-2-hydroxyphenyl)methylidene]pyridine-4-carbohydrazide; N'-[(E)-(3-nitrophenyl)methylidene]pyridine-3-carbohydrazide; N'-[(E)-(3-nitrophenyl)methylidene]pyridine-4-carbohydrazide; N'-[(E)-(4-chlorophenyl)methylidene]pyridine-3-carbohydrazide; N'-[(E)-(4-chlorophenyl)methylidene]pyridine-4-carbohydrazide; N'-[(E)-(4-ethoxyphenyl)methylidene]pyridine-3-carbohydrazide; N'-[(E)-(4-ethoxyphenyl)methylidene]pyridine-4-carbohydrazide; N'-[(E)-(4-hydroxyphenyl)methylidene]pyridine-3-carbohydrazide; N'-[(E)-phenylmethylidene]pyridine-3-carbohydrazide
IC50: 0.0009 mM for N'-[(E)-(2,4,6-trihydroxyphenyl)methylidene]pyridine-4-carbohydrazide (pH 7.4, 30°C); 0.01 mM for N'-[(E)-(3,4-dihydroxyphenyl)methylidene]pyridine-3-carbohydrazide (pH 7.4, 30°C); 0.0124 mM for N'-[(E)-(3,4-dihydroxyphenyl)methylidene]pyridine-4-carbohydrazide (pH 7.4, 30°C); 0.021 mM for N'-[(E)-(2-hydroxy-3-methoxyphenyl)methylidene]pyridine-4-carbohydrazide (pH 7.4, 30°C); 0.0211 mM for N'-[(E)-phenylmethylidene]pyridine-3-carbohydrazide (pH 7.4, 30°C); 0.055 mM for N'-[(E)-(3-ethoxy-2-hydroxyphenyl)methylidene]pyridine-4-carbohydrazide (pH 7.4, 30°C); 0.161 mM for N'-[(E)-(3,5-dihydroxyphenyl)methylidene]pyridine-3-carbohydrazide (pH 7.4, 30°C); 0.174 mM for N'-[(E)-(2-fluorophenyl)methylidene]pyridine-3-carbohydrazide (pH 7.4, 30°C); 0.174 mM for N'-[(E)-(3-nitrophenyl)methylidene]pyridine-4-carbohydrazide (pH 7.4, 30°C); 0.1755 mM for N'-[(E)-(2-hydroxy-3-methoxyphenyl)methylidene]pyridine-3-carbohydrazide (pH 7.4, 30°C); 0.179 mM for N'-[(E)-(4-chlorophenyl)methylidene]pyridine-4-carbohydrazide (pH 7.4, 30°C); 0.18 mM for N'-[(E)-(2-methylphenyl)methylidene]pyridine-3-carbohydrazide (pH 7.4, 30°C); 0.184 mM for N'-[(E)-(3-nitrophenyl)methylidene]pyridine-3-carbohydrazide (pH 7.4, 30°C); 0.184 mM for N'-[(E)-(4-hydroxyphenyl)methylidene]pyridine-3-carbohydrazide (pH 7.4, 30°C); 0.195 mM for N'-[(E)-(4-chlorophenyl)methylidene]pyridine-3-carbohydrazide (pH 7.4, 30°C); 0.198 mM for N'-[(E)-(2-bromophenyl)methylidene]pyridine-3-carbohydrazide (pH 7.4, 30°C); 0.205 mM for N'-[(E)-(3-chlorophenyl)methylidene]pyridine-3-carbohydrazide (pH 7.4, 30°C); 0.206 mM for N'-[(E)-(3-chlorophenyl)methylidene]pyridine-4-carbohydrazide (pH 7.4, 30°C); 0.242 mM for N'-[(E)-(4-ethoxyphenyl)methylidene]pyridine-3-carbohydrazide (pH 7.4, 30°C); 0.264 mM for N'-[(E)-(3-ethoxy-2-hydroxyphenyl)methylidene]pyridine-3-carbohydrazide (pH 7.4, 30°C); 0.33 mM for N'-[(E)-(4-ethoxyphenyl)methylidene]pyridine-4-carbohydrazide (pH 7.4, 30°C)
Source tissue: commercial preparation; milk
pH optimum: 7.4 (assay at)
Temperature optimum: 30 °C (assay at)

Zhang, Y.; Yang, H.; Xin, Y.; Zhang, L.; Wang, W. Enhancing xanthine oxidase fermentation with pH-shift strategy based on kinetic analysis by Arthrobacter M3 (2014), Bioprocess Biosyst. Eng., 37, 1899-1905 .
Organisms: Arthrobacter sp., Arthrobacter sp. M3
Natural substrates and products: hypoxanthine + NAD+ + H2O -> xanthine + NADH + H+ [Arthrobacter sp., Arthrobacter sp. M3]; xanthine + H2O + O2 -> urate + H2O2 [Arthrobacter sp., Arthrobacter sp. M3]
Specific activity: 4.7 µmol/min/mg (cells grown at optimized conditions, pH 8.6, 37°C) [Arthrobacter sp.]
Source tissue: cell culture (optimization of culture condition for enzyme production, e.g. of the pH-shift strategy based on fermentation kinetic analysis. Kinetic models for cell growth, product accumulation, and substrate consumption are also analyzed and used to predict the behavior of fermentation system and to optimize XOD fermentation, optimum initial pH for XOD accumulation is pH 8.6, 30°C, overview) [Arthrobacter sp.]
pH optimum: 8.6 (assay at) [Arthrobacter sp.]
Temperature optimum: 37 °C (assay at) [Arthrobacter sp.]
Names used: XOD [Arthrobacter sp.]

Dai, Y.; Cao, Y.; Zhang, Z.; Vallurupalli, S.; Mehta, J.L. Xanthine oxidase induces foam cell formation through LOX-1 and NLRP3 activation (2017), Cardiovasc. Drugs Ther., 31, 19-27 .
Organisms: Homo sapiens
Function: physiological function (xanthine oxidase catalyzes the oxidation of xanthine to uric acid. Uric acid in serum is acts as an anti-oxidant. Xanthine oxidase is a key enzyme in uric acid production. This process generates excessive reactive oxygen species (ROS) that play an important role in atherogenesis. Xanthine oxidase induces foam cell formation in large part through activation of LOX-1/NLRP3 pathway in both vascular smooth muscle cells and THP-1 cells, but uric acid-induced foam cell formation occurs exclusively through the CD36 pathway. Xanthine oxidase enhances the expression of NLRP3, caspase-1, cleaved interleukin-1beta and interleukin-18 in vascular smooth muscle cells and THP-1 cells, while uric acid has no effect)
Source tissue: THP-1 cell; vascular smooth muscle cell

Lopez-Cruz, R.I.; Perez-Milicua, M.B.; Crocker, D.E.; Gaxiola-Robles, R.; Bernal-Vertiz, J.A.; de la Rosa, A.; Vazquez-Medina, J.P.; Zenteno-Savin, T. Purine nucleoside phosphorylase and xanthine oxidase activities in erythrocytes and plasma from marine, semiaquatic and terrestrial mammals (2014), Comp. Biochem. Physiol. A, 171, 31-35 .
Organisms: Homo sapiens, Lontra longicaudis annectens, Tursiops truncatus, Mirounga angustirostris, Sus scrofa
Protein: XDH (P47989) [Homo sapiens]; H9A5F8 [Mirounga angustirostris]; XDH (F1S3Y7) [Sus scrofa]
Natural substrates and products: xanthine + H2O + O2 -> urate + H2O2 [Homo sapiens, Tursiops truncatus, Lontra longicaudis annectens, Mirounga angustirostris, Sus scrofa]
Specific activity: mean activity in plasma is 0.34 mU/ml [Tursiops truncatus]; mean activity in plasma is 0.36 mU/ml [Sus scrofa]; mean activity in plasma is 0.52 mU/ml [Lontra longicaudis annectens]; mean activity in plasma is 0.591 mU/ml [Homo sapiens]; mean activity in plasma is 2.04 mU/ml [Mirounga angustirostris]
Function: evolution (analysis of circulating xanthine oxidase activities in marine mammals adapted to tolerate repeated cycles of ischemia/reperfusion associated with diving (bottlenose dolphin, northern elephant seal) in comparison with semiaquatic (river otter) and terrestrial mammals (human, pig), overview) [Homo sapiens, Tursiops truncatus, Lontra longicaudis annectens, Mirounga angustirostris, Sus scrofa]; metabolism (purine nucleoside phosphorylase (PNP) and xanthine oxidase (XO) are key enzymes involved in the purine salvage pathway. PNP metabolizes purine bases to synthetize purine nucleotides whereas XO catalyzes the oxidation of purines to uric acid) [Tursiops truncatus, Lontra longicaudis annectens, Mirounga angustirostris, Sus scrofa]; metabolism (purine nucleoside phosphorylase (PNP) and xanthine oxidase (XO) are key enzymes involved in the purinesalvage pathway. PNP metabolizes purine bases to synthetize purine nucleotides whereas XO catalyzes the oxidation of purines to uric acid) [Homo sapiens]
Source tissue: blood plasma [Tursiops truncatus, Lontra longicaudis annectens, Sus scrofa]; blood plasma (low activity) [Homo sapiens]; blood plasma (enzyme activity in plasma of northern elephant seals during prolonged fasting and rest and voluntary associated apneas) [Mirounga angustirostris]; erythrocyte [Homo sapiens, Tursiops truncatus, Lontra longicaudis annectens, Mirounga angustirostris, Sus scrofa]
pH optimum: 7.5 (assay at) [Homo sapiens, Tursiops truncatus, Lontra longicaudis annectens, Mirounga angustirostris, Sus scrofa]
Temperature optimum: 37 °C (assay at) [Homo sapiens, Tursiops truncatus, Lontra longicaudis annectens, Mirounga angustirostris, Sus scrofa]

Tang, H.J.; Zhang, X.W.; Yang, L.; Li, W.; Li, J.H.; Wang, J.X.; Chen, J. Synthesis and evaluation of xanthine oxidase inhibitory and antioxidant activities of 2-arylbenzo[b]furan derivatives based on salvianolic acid C (2016), Eur. J. Med. Chem., 124, 637-648 .
Organisms: Bos taurus
Protein: XDH (P80457)
Natural substrates and products: xanthine + H2O + O2 -> urate + H2O2
Inhibitors (-): allopurinol; methyl N-[(2E)-3-[2-(3,4-dihydroxyphenyl)-7-hydroxy-1-benzofuran-4-yl]prop-2-enoyl]-3-hydroxy-D-tyrosinate; methyl N-[(2E)-3-[2-(3,4-dihydroxyphenyl)-7-hydroxy-1-benzofuran-4-yl]prop-2-enoyl]-3-hydroxy-L-tyrosinate; methyl N-[(2E)-3-[2-(3,4-dihydroxyphenyl)-7-hydroxy-1-benzofuran-4-yl]prop-2-enoyl]-D-tryptophanate; methyl N-[(2E)-3-[2-(3,4-dihydroxyphenyl)-7-hydroxy-1-benzofuran-4-yl]prop-2-enoyl]-L-alaninate; methyl N-[(2E)-3-[2-(3,4-dihydroxyphenyl)-7-hydroxy-1-benzofuran-4-yl]prop-2-enoyl]-L-phenylalaninate; methyl N-[(2E)-3-[2-(3,4-dihydroxyphenyl)-7-hydroxy-1-benzofuran-4-yl]prop-2-enoyl]-L-tyrosinate; methyl N-[(2E)-3-[2-(3,4-dimethoxyphenyl)-7-methoxy-1-benzofuran-4-yl]prop-2-enoyl]-3-(1H-inden-3-yl)-D-alaninate; methyl N-[(2E)-3-[2-(3,4-dimethoxyphenyl)-7-methoxy-1-benzofuran-4-yl]prop-2-enoyl]-3-hydroxy-D-tyrosinate; methyl N-[(2E)-3-[2-(3,4-dimethoxyphenyl)-7-methoxy-1-benzofuran-4-yl]prop-2-enoyl]-3-hydroxy-L-tyrosinate; methyl N-[(2E)-3-[2-(3,4-dimethoxyphenyl)-7-methoxy-1-benzofuran-4-yl]prop-2-enoyl]-L-alaninate; methyl N-[(2E)-3-[2-(3,4-dimethoxyphenyl)-7-methoxy-1-benzofuran-4-yl]prop-2-enoyl]-L-phenylalaninate; methyl N-[(2E)-3-[2-(3,4-dimethoxyphenyl)-7-methoxy-1-benzofuran-4-yl]prop-2-enoyl]-L-tyrosinate; synthesis and evaluation of xanthine oxidase inhibitory and antioxidant activities of 2-arylbenzo[b]furan derivatives based on salvianolic acid C, mode of XO inhibition, molecular modeling, Structure-activity relationships, overview. Molecular docking simulations of compounds methyl-(E)-(3-(2-(3,4-dihydroxyphenyl)-7-hydroxybenzofuran-4-yl)acryloyl)-L-phenylalaninate, (E)-(3-(2-(3,4-dihydroxyphenyl)-7-hydroxybenzofuran-4-yl)acryloyl)-L-phenylalanine, and (E)-(3-(2-(3,4-dimethoxyphenyl)-7-methoxybenzofuran-4-yl)acryloyl)-L-phenylalanine into the binding pocket of the bovine milk XDH/Febuxostat complex, PDB ID 1N5X; N-[(2E)-3-[2-(3,4-dihydroxyphenyl)-7-hydroxy-1-benzofuran-4-yl]prop-2-enoyl]-3-hydroxy-D-tyrosine; N-[(2E)-3-[2-(3,4-dihydroxyphenyl)-7-hydroxy-1-benzofuran-4-yl]prop-2-enoyl]-3-hydroxy-L-tyrosine; N-[(2E)-3-[2-(3,4-dihydroxyphenyl)-7-hydroxy-1-benzofuran-4-yl]prop-2-enoyl]-D-tryptophan; N-[(2E)-3-[2-(3,4-dihydroxyphenyl)-7-hydroxy-1-benzofuran-4-yl]prop-2-enoyl]-L-alanine; N-[(2E)-3-[2-(3,4-dihydroxyphenyl)-7-hydroxy-1-benzofuran-4-yl]prop-2-enoyl]-L-phenylalanine; N-[(2E)-3-[2-(3,4-dihydroxyphenyl)-7-hydroxy-1-benzofuran-4-yl]prop-2-enoyl]-L-tyrosine; N-[(2E)-3-[2-(3,4-dimethoxyphenyl)-7-methoxy-1-benzofuran-4-yl]prop-2-enoyl]-3-hydroxy-D-tyrosine; N-[(2E)-3-[2-(3,4-dimethoxyphenyl)-7-methoxy-1-benzofuran-4-yl]prop-2-enoyl]-3-hydroxy-L-tyrosine; N-[(2E)-3-[2-(3,4-dimethoxyphenyl)-7-methoxy-1-benzofuran-4-yl]prop-2-enoyl]-L-alanine; N-[(2E)-3-[2-(3,4-dimethoxyphenyl)-7-methoxy-1-benzofuran-4-yl]prop-2-enoyl]-L-phenylalanine; N-[(2E)-3-[2-(3,4-dimethoxyphenyl)-7-methoxy-1-benzofuran-4-yl]prop-2-enoyl]-L-tyrosine; salvianolic acid A
IC50: 0.00361 mM for allopurinol (pH not specified in the publication, 37°C); 0.004 mM for methyl N-[(2E)-3-[2-(3,4-dihydroxyphenyl)-7-hydroxy-1-benzofuran-4-yl]prop-2-enoyl]-3-hydroxy-D-tyrosinate (pH not specified in the publication, 37°C); 0.0045 mM for N-[(2E)-3-[2-(3,4-dihydroxyphenyl)-7-hydroxy-1-benzofuran-4-yl]prop-2-enoyl]-L-tyrosine (pH not specified in the publication, 37°C); 0.0048 mM for N-[(2E)-3-[2-(3,4-dihydroxyphenyl)-7-hydroxy-1-benzofuran-4-yl]prop-2-enoyl]-3-hydroxy-L-tyrosine (pH not specified in the publication, 37°C); 0.005 mM for N-[(2E)-3-[2-(3,4-dihydroxyphenyl)-7-hydroxy-1-benzofuran-4-yl]prop-2-enoyl]-D-tryptophan (pH not specified in the publication, 37°C); 0.00604 mM for N-[(2E)-3-[2-(3,4-dihydroxyphenyl)-7-hydroxy-1-benzofuran-4-yl]prop-2-enoyl]-L-phenylalanine (pH not specified in the publication, 37°C); 0.0064 mM for N-[(2E)-3-[2-(3,4-dihydroxyphenyl)-7-hydroxy-1-benzofuran-4-yl]prop-2-enoyl]-L-alanine (pH not specified in the publication, 37°C); 0.0083 mM for salvianolic acid A (above, pH not specified in the publication, 37°C); 0.0099 mM for methyl N-[(2E)-3-[2-(3,4-dihydroxyphenyl)-7-hydroxy-1-benzofuran-4-yl]prop-2-enoyl]-3-hydroxy-L-tyrosinate (pH not specified in the publication, 37°C); 0.0108 mM for methyl N-[(2E)-3-[2-(3,4-dihydroxyphenyl)-7-hydroxy-1-benzofuran-4-yl]prop-2-enoyl]-L-alaninate (pH not specified in the publication, 37°C); 0.0121 mM for N-[(2E)-3-[2-(3,4-dihydroxyphenyl)-7-hydroxy-1-benzofuran-4-yl]prop-2-enoyl]-3-hydroxy-D-tyrosine (pH not specified in the publication, 37°C); 0.0135 mM for methyl N-[(2E)-3-[2-(3,4-dihydroxyphenyl)-7-hydroxy-1-benzofuran-4-yl]prop-2-enoyl]-L-tyrosinate (pH not specified in the publication, 37°C); 0.0149 mM for methyl N-[(2E)-3-[2-(3,4-dihydroxyphenyl)-7-hydroxy-1-benzofuran-4-yl]prop-2-enoyl]-L-phenylalaninate (pH not specified in the publication, 37°C); 0.0317 mM for methyl N-[(2E)-3-[2-(3,4-dihydroxyphenyl)-7-hydroxy-1-benzofuran-4-yl]prop-2-enoyl]-D-tryptophanate (pH not specified in the publication, 37°C); 0.06 mM for methyl N-[(2E)-3-[2-(3,4-dimethoxyphenyl)-7-methoxy-1-benzofuran-4-yl]prop-2-enoyl]-3-(1H-inden-3-yl)-D-alaninate (above, pH not specified in the publication, 37°C); 0.06 mM for methyl N-[(2E)-3-[2-(3,4-dimethoxyphenyl)-7-methoxy-1-benzofuran-4-yl]prop-2-enoyl]-3-hydroxy-D-tyrosinate (above, pH not specified in the publication, 37°C); 0.06 mM for methyl N-[(2E)-3-[2-(3,4-dimethoxyphenyl)-7-methoxy-1-benzofuran-4-yl]prop-2-enoyl]-3-hydroxy-L-tyrosinate (above, pH not specified in the publication, 37°C); 0.06 mM for methyl N-[(2E)-3-[2-(3,4-dimethoxyphenyl)-7-methoxy-1-benzofuran-4-yl]prop-2-enoyl]-L-alaninate (above, pH not specified in the publication, 37°C); 0.06 mM for methyl N-[(2E)-3-[2-(3,4-dimethoxyphenyl)-7-methoxy-1-benzofuran-4-yl]prop-2-enoyl]-L-phenylalaninate (above, pH not specified in the publication, 37°C); 0.06 mM for methyl N-[(2E)-3-[2-(3,4-dimethoxyphenyl)-7-methoxy-1-benzofuran-4-yl]prop-2-enoyl]-L-tyrosinate (above, pH not specified in the publication, 37°C); 0.06 mM for N-[(2E)-3-[2-(3,4-dimethoxyphenyl)-7-methoxy-1-benzofuran-4-yl]prop-2-enoyl]-3-hydroxy-D-tyrosine (above, pH not specified in the publication, 37°C); 0.06 mM for N-[(2E)-3-[2-(3,4-dimethoxyphenyl)-7-methoxy-1-benzofuran-4-yl]prop-2-enoyl]-3-hydroxy-L-tyrosine (above, pH not specified in the publication, 37°C); 0.06 mM for N-[(2E)-3-[2-(3,4-dimethoxyphenyl)-7-methoxy-1-benzofuran-4-yl]prop-2-enoyl]-L-alanine (above, pH not specified in the publication, 37°C); 0.06 mM for N-[(2E)-3-[2-(3,4-dimethoxyphenyl)-7-methoxy-1-benzofuran-4-yl]prop-2-enoyl]-L-phenylalanine (above, pH not specified in the publication, 37°C); 0.06 mM for N-[(2E)-3-[2-(3,4-dimethoxyphenyl)-7-methoxy-1-benzofuran-4-yl]prop-2-enoyl]-L-tyrosine (above, pH not specified in the publication, 37°C)
Source tissue: commercial preparation; milk
Temperature optimum: 37 °C (assay at)

Nishino, T.; Okamoto, K.; Kawaguchi, Y.; Matsumura, T.; Eger, B.T.; Pai, E.F.; Nishino, T. The C-terminal peptide plays a role in the formation of an intermediate form during the transition between xanthine dehydrogenase and xanthine oxidase (2015), FEBS J., 282, 3075-3090 .
Organisms: Rattus norvegicus
Protein: Xdh (P22985)
Natural substrates and products: xanthine + H2O + O2 -> urate + H2O2
Substrates and products: purified recombinant wild-type and DELTAC mutant enzymes both exhibit mostly xanthine oxidase activity
Cofactors: FAD (one FAD per enzyme molecule); molybdopterin (one molybdopterin per enzyme molecule); [2Fe-2S]-center (two nonidentical [2Fe-2S] clusters designated as Fe/SI and Fe/SII, distinguished by redox potential and EPR signal)
Metals and ions: Molybdenum (in the molybdopterin cofactor)
KM: steady-state kinetics of DTT-treated and untreated C-terminally truncated enzyme mutant; 0.0497 mM for O2 (untreated C-terminally truncated enzyme mutant, pH 7.8, 25°C); 0.0537 mM for O2 (DTT-treated C-terminally truncated enzyme mutant, pH 7.8, 25°C)
Function: physiological function (mammalian xanthine oxidoreductase can exist in both dehydrogenase and oxidase forms. The C-terminal peptide plays a role in the formation of an intermediate form during the transition between xanthine dehydrogenase and xanthine oxidase. Conversion between the two is implicated in such diverse processes as lactation, anti-bacterial activity, reperfusion injury and a growing number of diseases. The dehydrogenase-oxidase transformation occurs rather readily and the insertion of the C-terminal peptide into the active site cavity of its subunit stabilizes the dehydrogenase form. The intermediate form can be generated (e.g. in endothelial cells) upon interaction of the C-terminal peptide portion of the enzyme with other proteins or the cell membrane. Residues Cys535 and Cys992 are involved in the rapid phase and Cys1316 and Cys1324 in the slow phase of the modification reaction. The irreversible conversion of XDH to XOR by trypsin involves limited proteolysis at the same linker peptide. Triggering events, such as the formation of a disulfide bond between Cys535 and Cys992 or proteolysis of the linker, reorient Phe549 (also a part of the long linker), resulting in disruption of a four amino acid cluster. Arg426 is then released from the cluster and moves the A-loop that blocks the approach of NAD+ to the flavin ring of the FAD moiety, as well as changing the electrostatic environment)
Source tissue: endothelial cell; liver
Variants: C535A/C992R (site-directed mutagenesis, the mutant activity in the presence of sulfhydryl residue modifiers is very low); C535A/C992R/C1316S (site-directed mutagenesis, the triple mutant does not undergo conversion from XOR, EC 1.17.3.2, to XDH, EC 1.17.1.4, at all); C535A/C992R/C1324S (site-directed mutagenesis, the triple mutant does not undergo conversion from XOR, EC 1.17.3.2, to XDH, EC 1.17.1.4, at all); construction of a variant of the rat liver enzyme that lacks the C-terminal amino acids 1316-1331. The mutant enzymes appears to assume an intermediate form, exhibiting a mixture of dehydrogenase and oxidase activities. The purified mutant protein retains about 50-70% of oxidase activity even after prolonged dithiothreitol treatment. The C-terminal region plays a role in the dehydrogenase to oxidase conversion. In the crystal structure of the protein variant, most of the enzyme stays in an oxidase conformation. But after 15 min of incubation with a high concentration of NADH, the corresponding X-ray structures show a dehydrogenase-type conformation. On the other hand, disulfide formation between Cys535 and Cys992, which can clearly be seen in the electron density map of the crystal structure of the mutant after removal of dithiothreitol, goes in parallel with the complete conversion to oxidase, resulting in structural changes identical to those observed upon proteolytic cleavage of the linker peptide
Subunits: x * 150000, about, C-terminally truncated mutant enzyme DELTAC, SDS-PAGE; enzyme structure analysis, overview
pH optimum: 7.8 (assay at)
Temperature optimum: 25 °C (assay at)
Crystal structure: purified recombinant C-terminally truncated mutant enzyme, crystals of the mutant protein are prepared in two ways: (a) crystallization of the protein directly after DTT treatment and (b) crystallization in the presence of DTT followed by extended soaks in mother liquor devoid of DTT to convert most of the protein to the XO form, X-ray diffraction structure determination and analysis at 2.0 A resolution. Comparisons of crystal structures of a stable wild-type XDH enzyme form, the triple mutant C535A/C992R/C1324, and the DELTAC truncated mutant XOR
Names used: xanthine dehydrogenase/oxidase (UniProt); xanthine oxidoreductase; XOR

Sharma, N.K.; Thakur, S.; Thakur, N.; Savitri, N.; Bhalla, T.C. Thermostable xanthine oxidase activity from Bacillus pumilus RL-2d isolated from Manikaran thermal spring production and characterization (2016), Indian J. Microbiol., 56, 88-98 .
Organisms: Bacillus pumilus, Bacillus pumilus RL-2d
Protein: isolated from soil sample from Manikaran hot spring, India [Bacillus pumilus, Bacillus pumilus RL-2d]
Reaction and mechanism: xanthine + H2O + O2 = urate + H2O2 (the catalytic reaction of xanthine oxidase is initiated by abstraction of a proton from the Mo-OH group by a conserved active site glutamate residue. The oxidative hydroxylation of xanthine to uric acid takes place at the molybdenum center and results in the two-electron reduction of the metal from Mo(VI) to Mo(IV). The enzyme is subsequently re-oxidized by NAD+ or molecular oxygen in a reaction that occurs at the FAD cofactor) [Bacillus pumilus]
Natural substrates and products: hypoxanthine + NAD+ + H2O -> xanthine + NADH + H+ [Bacillus pumilus, Bacillus pumilus RL-2d]; xanthine + H2O + O2 -> urate + H2O2 [Bacillus pumilus, Bacillus pumilus RL-2d]
Substrates and products: the catalytic reaction of xanthine oxidase is initiated by abstraction of a proton from the Mo-OH group by a conserved active site glutamate residue. The oxidative hydroxylation of xanthine to uric acid takes place at the molybdenum center and results in the two-electron reduction of the metal from Mo(VI) to Mo(IV). The enzyme is subsequently re-oxidized by NAD+ or molecular oxygen in a reaction that occurs at the FAD cofactor [Bacillus pumilus, Bacillus pumilus RL-2d]
Cofactors: FAD [Bacillus pumilus]; molybdopterin [Bacillus pumilus]; NAD+ [Bacillus pumilus]; [2Fe-2S]-center [Bacillus pumilus]
Inhibitors (-): Ag+ (85% inhibition at 1 mM) [Bacillus pumilus]; allopurinol (96% inhibition at 1 mM) [Bacillus pumilus]; Ca2+ (83% inhibition at 1 mM) [Bacillus pumilus]; Cu2+ (76% inhibition at 1 mM) [Bacillus pumilus]; DTT (slight inhibition) [Bacillus pumilus]; EDTA (slight inhibition) [Bacillus pumilus]; Hg2+ (95% inhibition at 1 mM) [Bacillus pumilus]
Function: physiological function (xanthine oxidase is an important enzyme of purine metabolism that catalyzes the hydroxylation of hypoxanthine to xanthine and then xanthine to uric acid. Xanthine oxidase is used in the oxidation of purines and related compounds and plays a role in biochemical reactions such as hydroxylation of purines, pterines, aromatic heterocycles, aliphatic and aromatic aldehydes and also in the detoxification or activation of endogenous compounds and xenobiotics) [Bacillus pumilus]
Source tissue: cell culture (optimization of culture and growth conditions for Bacillus pumilus strain RL-2d, identified from screening as a strain with hyperactive xanthine oxidase. Medium M6 (pH 7.5, 55°C) containing (g/l) 10.0 g glucose, 3.0 g yeast extract, 1.0 g beef extract, 5.0 g peptone, 5.0 g sodium chloride and 0.152 g xanthine proves to be the best for the xanthine oxidase activity, overview) [Bacillus pumilus]
pH optimum: 7.6 (assay at) [Bacillus pumilus]
Temperature optimum: 75 °C (assay at) [Bacillus pumilus]
Thermal stability: 40 °C (t1/2 is 20 h, xanthine oxidase of Bacillus pumilus strain RL-2d) [Bacillus pumilus]; 50 °C (t1/2 is 15 h, xanthine oxidase of Bacillus pumilus strain RL-2d) [Bacillus pumilus]; 50-70 °C (xanthine oxidase of Bacillus pumilus strain RL-2d is quite stable at) [Bacillus pumilus]; 60 °C (t1/2 is 10 h, xanthine oxidase of Bacillus pumilus strain RL-2d) [Bacillus pumilus]; 70 °C (t1/2 is 5.7 h, xanthine oxidase of Bacillus pumilus strain RL-2d) [Bacillus pumilus]; 80 °C (t1/2 is 1 h, xanthine oxidase of Bacillus pumilus strain RL-2d) [Bacillus pumilus]; 90 °C (t1/2 is 0.8 h, xanthine oxidase of Bacillus pumilus strain RL-2d) [Bacillus pumilus]
Cloning: gene xdh, DNA and amino acid sequence determination and analysis [Bacillus pumilus]